Caption: Salvage of SAM byproducts. A) In most organisms, the SAH is recycled to methionine by a variation of the Methionine Cycle (; ; ; ; ). B) For 5’dAdo (this study) and MTA (), a dual-purpose DHAP shunt recycles each compound into the central carbon metabolite, dihydroxyacetone phosphate (DHAP), for carbon salvage, and acetaldehyde or (2-methylthio)acetaldehyde, respectively, for additional carbon or sulfur salvage. C) Further metabolism of (2-methylthio)acetaldehyde varies by organism (; ; North J.A. unpublished results). Rp, Rhodopseudomonas palustris; Ru, Rhodospirillum rubrum; Ec, Escherichia coli. Protein designations and EC numbers are provided where available.
Paper: A bifunctional salvage pathway for two distinct S-adenosylmethionine byproducts that is widespread in bacteria, including pathogenic Escherichia coli. Justin A. North, et al. Mol Microbiol. ;113(5):923-937. PMC7237333, F1
Pathway figure: Bifunctional salvage pathway for two distinct S-adenosylmethionine byproducts that is widespread in bacteria, including pathogenic Escherichia coli
